Cartpt (MGI:MGI:1351330)
Organism: Mus musculus
Type: Gene Ontology causal activity model

Annotated activities:
- Cartpt acts causally upstream of or within regulation of bone remodeling [mutant phenotype: PMID 15724149]
- Cartpt acts causally upstream of or within neuropeptide signaling pathway [author statement supported by traceable reference: PMID 10612705]
- Cartpt has neuropeptide hormone activity [author statement supported by traceable reference: PMID 10612705]